Org 41841
Homo sapiens, Comparative Toxicogenomics Database, MeSH C510603

Org 41841 binds to protein:
- LHCGR, TSHR (PMID 16789744)

Org 41841 results in increased localization of protein:
- FSHR (PMID 18848862)

Org 41841 results in increased localization of protein mutant form:
- FSHR (PMID 18848862)

Interactions in context:
- Org 41841 binds to and results in increased activity of LHCGR protein (PMID 12362369)
- Org 41841 analog inhibits the reaction [TSHB protein results in increased expression of TPO mRNA] (PMID 18669595)
- Org 41841 analog inhibits the reaction [TSHB protein binds to and results in increased activity of TSHR protein] (PMID 18669595)
- Org 41841 analog binds to and results in decreased activity of TSHR protein (PMID 18669595)
- Org 41841 binds to and results in increased activity of TSHR protein (PMID 16488885)
